AT1G51440, DAD1-like lipase 2 (Arabidopsis thaliana)
====================================================

Lipid-related gene in the LIPID MAPS Proteome Database (LMP010862). Gene ID 841569. UniProt Q9C8J6.

Synonyms: F5D21.19; F5D21_19
Alternate names: DAD1-like lipase 2
EC Number: 3.1.1.-
Summary: Encodes a lipase that hydrolyzes phosphatidylcholine, glycolipids as well as triacylglycerols.
Disruption Phenotype: No visible phenotype under standard growth phenotype. {ECO:0000269 PubMed:20348210}.
Function: Acylhydrolase that catalyzes the hydrolysis of phosphatidylcholine at the sn-1 position. Moderate activity toward phosphatidylcholine (PC), monogalactosyldiacylglycerol (MGDG), digalactosyldiacylglycerol (DGDG) and triacylglycerol (TAG). {ECO:0000269 PubMed:19527719}.
Induction: Not induced by wounding. {ECO:0000269 PubMed:18267087}.
Similarity: Belongs to the AB hydrolase superfamily. Lipase family. {ECO:0000305}.
Subcellular Location: Plastid, chloroplast {ECO:0000269 PubMed:19527719}.
Tissue Specificity: Highly expressed in flowers. Lower levels in seedlings, leaves and stems. {ECO:0000269 PubMed:19527719}.
BioCyc pathways: phosphatidylcholine acyl editing; phospholipases; triacylglycerol degradation
GO function: galactolipase activity (IDA); phosphatidylcholine 1-acylhydrolase activity (IDA); triglyceride lipase activity (IDA)
GO process: lipid catabolic process (IEA)
GO component: chloroplast (IDA)
Domains: Alpha/Beta hydrolase fold; Fungal lipase-like domain